MNXR172621: L-iditol 2-dehydrogenase

Reaction: NADH + 1-deoxy-L-fructose = 1-Deoxy-D-glucitol + NAD(+)
Not balanced or not checked.
EC numbers: 1.1.1.14 (L-iditol 2-dehydrogenase)

The same reaction in each source database:
- SABIO-RK 14797: NAD+ + 1-Deoxy-D-glucitol = NADH + H+ + 1-Deoxy-D-fructose
